Organism: Escherichia coli
Category: Metabolite Pathway / Metabolic

Description:
Histidine biosynthesis starts with a product of PRPP biosynthesis pathway, phosphoribosyl pyrophosphate which interacts with a hydrogen ion through an ATP phosphoribosyltransferase resulting in an pyrophosphate and a phosphoribosyl-ATP. The phosphoribosyl-ATP interacts with water through a phosphoribosyl-AMP cyclohydrolase / phosphoribosyl-ATP pyrophosphatase resulting in the release of pyrophosphate, hydrogen ion and a phosphoribosyl-AMP. The same enzyme proceeds to interact with phosphoribosyl-AMP and water resulting in a 1-(5'-Phosphoribosyl)-5-amino-4-imidazolecarboxamide. The product is then isomerized by a N-(5'-phospho-L-ribosyl-formimino)-5-amino-1-(5'-phosphoribosyl)-4-imidazolecarboxamide isomerase resulting in a PhosphoribosylformiminoAICAR-phosphate, which reacts with L-glutamine through an imidazole glycerol phosphate synthase resulting in a L-glutamic acid, hydrogen ion, 5-aminoimidazole-4-carboxamide and a D-erythro-imidazole-glycerol-phosphate. D-erythro-imidazole-glycerol-phosphate reacts with a imidazoleglycerol-phosphate dehydratase / histidinol-phosphatase, dehydrating the compound and resulting in a imidazole acetol-phosphate. Next, imidazole acetol-phosphate reacts with L-glutamic acid through a histidinol-phosphate aminotransferase, releasing oxoglutaric acid and L-histidinol-phosphate. The latter compound interacts with water and a imidazoleglycerol-phosphate dehydratase / histidinol-phosphatase resulting in L-histidinol and phosphate. L-histidinol interacts with a NAD-driven histidinol dehydrogenase resulting in a Histidinal. Histidinal in turn reacts with water in a NAD driven histidinal dehydrogenase resulting in L-Histidine. L-Histidine then represses ATP phosphoribosyltransferase, regulation its own biosynthesis.

Proteins:
Histidinol dehydrogenase (hisD, P06988); Histidine biosynthesis bifunctional protein hisIE (hisI, P06989); Imidazole glycerol phosphate synthase subunit hisF (hisF, P60664); Imidazole glycerol phosphate synthase subunit hisH (hisH, P60595); ATP phosphoribosyltransferase (hisG, P60757); 1-(5-phosphoribosyl)-5-[(5-phosphoribosylamino)methylideneamino] imidazole-4-carboxamide isomerase (hisA, P10371); Histidine biosynthesis bifunctional protein hisB (hisB, P06987); Histidinol-phosphate aminotransferase (hisC, P06986)

Metabolites:
1-(5'-Phosphoribosyl)-5-amino-4-imidazolecarboxamide; 5-Aminoimidazole-4-carboxamide; D-Erythro-imidazole-glycerol-phosphate; Histidinal; Hydrogen Ion; Imidazole acetol-phosphate; L-Glutamic acid; L-Glutamine; L-Histidine; L-Histidinol; L-histidinol-phosphate; NAD; NADH; Oxoglutaric acid; Phosphate; Phosphoribosyl pyrophosphate; Phosphoribosyl-AMP; Phosphoribosyl-ATP; PhosphoribosylformiminoAICAR-phosphate; Pyrophosphate; Water

Reactions and transport:
1. Hydrogen Ion + Phosphoribosyl pyrophosphate => Pyrophosphate + Phosphoribosyl-ATP; enzyme: ATP phosphoribosyltransferase (hisG); EC 2.4.2.17
2. Water + Phosphoribosyl-ATP => Hydrogen Ion + Phosphoribosyl-AMP + Pyrophosphate; enzyme: Histidine biosynthesis bifunctional protein hisIE (hisI); EC 3.5.4.19
3. Water + Phosphoribosyl-AMP => 1-(5'-Phosphoribosyl)-5-amino-4-imidazolecarboxamide; enzyme: Histidine biosynthesis bifunctional protein hisIE (hisI)
4. 1-(5'-Phosphoribosyl)-5-amino-4-imidazolecarboxamide => PhosphoribosylformiminoAICAR-phosphate; enzyme: 1-(5-phosphoribosyl)-5-[(5-phosphoribosylamino)methylideneamino] imidazole-4-carboxamide isomerase (hisA); EC 5.3.1.16
5. L-Glutamine + PhosphoribosylformiminoAICAR-phosphate => L-Glutamic acid + D-Erythro-imidazole-glycerol-phosphate + Hydrogen Ion + 5-Aminoimidazole-4-carboxamide; enzyme: imidazole glycerol phosphate synthase (hisH, hisF)
6. D-Erythro-imidazole-glycerol-phosphate => Water + Imidazole acetol-phosphate; enzyme: imidazoleglycerol-phosphate dehydratase / histidinol-phosphatase (hisB); EC 3.1.3.15
7. L-Glutamic acid + Imidazole acetol-phosphate => Oxoglutaric acid + L-histidinol-phosphate; enzyme: histidinol-phosphate aminotransferase (hisC); EC 2.6.1.9
8. Water + L-histidinol-phosphate => L-Histidinol + Phosphate; enzyme: imidazoleglycerol-phosphate dehydratase / histidinol-phosphatase (hisB)
9. NAD + L-Histidinol => NADH + Hydrogen Ion + Histidinal; enzyme: histidinal dehydrogenase / histidinol dehydrogenase (hisD); EC 1.1.1.23
10. Water + NAD + Histidinal => NADH + 2 Hydrogen Ion + L-Histidine; enzyme: histidinal dehydrogenase / histidinol dehydrogenase (hisD)

Regulation:
L-Histidine inhibits (-) ATP phosphoribosyltransferase (hisG)

Linked pathways:
PRPP Biosynthesis (SMP0000926) via Phosphoribosyl pyrophosphate

References:
PMID 3281865, PMID 3062174, PMID 8201624, PMID 9097040, PMID 3018428, PMID 9278503, PMID 3007936, PMID 2999081

Pathway: Secondary Metabolites: Histidine Biosynthesis (SMP0001000, PW000984)